A lipid-related gene of Drosophila melanogaster (LIPID MAPS Proteome Database).

GO function: ethanolamine-phosphate cytidylyltransferase activity (IEA)
GO process: biosynthetic process (IEA); ethanolamine-containing compound metabolic process (NAS)
Domains: Cytidyltransferase-like domain; Rossmann-like alpha/beta/alpha sandwich fold

This is Pect, Phosphoethanolamine cytidylyltransferase (Drosophila melanogaster).